# FNDC3B
Organism: Homo sapiens
Identifier: Q53EP0
Protein name: Fibronectin type III domain-containing protein 3B

Regulation collected from pathway and interaction resources:
- FOXP3 (Forkhead box protein P3) regulates transcription of FNDC3B [HTRIdb; PMID 20554955]
- GATA3 (Trans-acting T-cell-specific transcription factor GATA-3) induces transcription of FNDC3B [DoRothEA-A, HTRI, HTRIdb, PAZAR, ReMap, DoRothEA confidence A; PMID 19559773]
- hsa-miR-1225-5p targets the mRNA of FNDC3B [miRTarBase; PMID 36357650]
- hsa-miR-129 targets the mRNA of FNDC3B [miRecords; PMID 19487295]
- hsa-miR-143 targets the mRNA of FNDC3B [miR2Disease, miRTarBase, miRecords; PMID 19472311]
- hsa-miR-192-5p targets the mRNA of FNDC3B [miRTarBase; PMID 34880446]
- hsa-miR-200a-3p targets the mRNA of FNDC3B [miRTarBase; PMID 34880446]
- hsa-miR-200b-3p targets the mRNA of FNDC3B [miRTarBase; PMID 34880446]
- Binding partners, no direction known: TOX4 [HuRI, IntAct; PMID 25416956, 32296183]; TRIP13 [HuRI, IntAct; PMID 25416956, 32296183]

Intercellular roles and location: intracellular, transmembrane, transmembrane predicted